COL1A1: innate immunity interactions
Curated in InnateDB. Organism: Homo sapiens.

- DDR1 physically associates with COL1A1 (collagen) (physical association). solid phase assay, T cell, peripheral blood, PMID 21815193